MNXR96711: Chorismate pyruvate lyase

Reaction: 4-hydroxybenzoate + pyruvate = chorismate
Mass and charge balanced.
Compounds:
- 4-hydroxybenzoate (MNXM164; chebi:17879), C7H5O3, charge -1, SMILES O=C([O-])C1=CC=C(O)C=C1
- pyruvate (MNXM23; chebi:15361), C3H3O3, charge -1, SMILES CC(=O)C(=O)[O-]
- chorismate (MNXM337; chebi:29748), C10H8O6, charge -2, SMILES C=C(O[C@@H]1C=C(C(=O)[O-])C=C[C@H]1O)C(=O)[O-]
EC numbers: 4.1.3.40 (chorismate lyase)

The same reaction in each source database:
- BiGG CHRPL (Chorismate pyruvate lyase): 4-Hydroxybenzoate + Pyruvate = Chorismate
- KEGG R01302 (chorismate pyruvate-lyase (4-hydroxybenzoate-forming)): 4-Hydroxybenzoate + Pyruvate <=> Chorismate
- MetaCyc CHORPYRLY-RXN: chorismate => 4-hydroxybenzoate + pyruvate
- Rhea 16505: chorismate = 4-hydroxybenzoate + pyruvate
- SABIO-RK 1517: Pyruvate + 4-Hydroxybenzoate = Chorismate
- ModelSEED rxn00966 (chorismate pyruvate-lyase (4-hydroxybenzoate-forming); CL; CPL; Chorismate pyruvate lyase; R01302; UbiC; chorismate lyase): Pyruvate + 4-Hydroxybenzoate = Chorismate
- VMH CHRPL: chorismate => Pyruvate + 4-hydroxybenzoate
